SUPT16H: pathway-derived functional interactions
Reactome functional interaction network. Organism: Homo sapiens.

- SUPT16H acts on [catalysis] TP53.
- SUPT16H is functionally linked, without direction, to [predicted, same complex] ARID1A, SMARCC2.
- SUPT16H is functionally linked, without direction, to [same complex, shared input] AFF4, CCNH, CCNK, CCNT1, CCNT2, CDC73, CDK12, CDK7, CDK9, CSNK2A1, CSNK2A2, CSNK2B, CTDP1, CTR9, EAF1, EAF2, ELL, ELOA, ELOA2, ELOB, ELOC, ERCC2, ERCC3, GTF2F1, GTF2F2, GTF2H1, GTF2H2, GTF2H3, GTF2H4, GTF2H5, IWS1, LEO1, MLLT1, MLLT3, MNAT1, NELFA, NELFB, NELFCD, NELFE, PAF1, POLR2A, POLR2B, POLR2C, POLR2D, POLR2E, POLR2F, POLR2G, POLR2H, POLR2I, POLR2J, POLR2K, POLR2L, RTF1, SKIC8, SSRP1, SUPT4H1, SUPT5H, SUPT6H, TCEA1.
- SUPT16H is functionally linked, without direction, to [same complex] BAF53A, BAZ1B, CHAF1A, RXRA, TOP2B.
- SUPT16H is functionally linked, without direction, to [same reaction] MED1, SNW1.